L-arginine biosynthesis in Burkholderia mallei (strain ATCC 23344)

Class: Amino-acid biosynthesis

Sub-pathway: L-arginine from L-ornithine and carbamoyl phosphate
Step 1 of 3: Ornithine carbamoyltransferase, gene argF (BMA0375), UniProt Q62M76, EC 2.1.3.3
  carbamoyl phosphate + L-ornithine = L-citrulline + phosphate + H(+) [RHEA:19513]
  Location: Cytoplasm
  Evidence for the pathway: by sequence model
Step 2 of 3: Argininosuccinate synthase, gene argG (BMA3363), UniProt Q62EQ4, EC 6.3.4.5
  L-citrulline + L-aspartate + ATP = 2-(N(omega)-L-arginino)succinate + AMP + diphosphate + H(+) [RHEA:10932]
  Location: Cytoplasm
  Evidence for the pathway: by sequence model
Step 3 of 3: Argininosuccinate lyase, gene argH (BMA0718), UniProt Q62LD1, EC 4.3.2.1
  2-(N(omega)-L-arginino)succinate = fumarate + L-arginine [RHEA:24020]
  Location: Cytoplasm
  Evidence for the pathway: by sequence model

Sub-pathway: L-ornithine and N-acetyl-L-glutamate from L-glutamate and N(2)-acetyl-L-ornithine (cyclic)
Step 1 of 1: Arginine biosynthesis bifunctional protein ArgJ, gene argJ (BMA2539), UniProt Q62GT9, EC 2.3.1.35, 2.3.1.1
  N(2)-acetyl-L-ornithine + L-glutamate = N-acetyl-L-glutamate + L-ornithine [RHEA:15349]
  L-glutamate + acetyl-CoA = N-acetyl-L-glutamate + CoA + H(+) [RHEA:24292]
  Location: Cytoplasm
  Function: Catalyzes two activities which are involved in the cyclic version of arginine biosynthesis: the synthesis of N-acetylglutamate from glutamate and acetyl-CoA as the acetyl donor, and of ornithine by transacetylation between N(2)-acetylornithine and glutamate.
  Evidence for the pathway: by sequence model

Sub-pathway: N(2)-acetyl-L-ornithine from L-glutamate
Step 1 of 4: Arginine biosynthesis bifunctional protein ArgJ, gene argJ (BMA2539), UniProt Q62GT9, EC 2.3.1.35, 2.3.1.1
  N(2)-acetyl-L-ornithine + L-glutamate = N-acetyl-L-glutamate + L-ornithine [RHEA:15349]
  L-glutamate + acetyl-CoA = N-acetyl-L-glutamate + CoA + H(+) [RHEA:24292]
  Location: Cytoplasm
  Function: Catalyzes two activities which are involved in the cyclic version of arginine biosynthesis: the synthesis of N-acetylglutamate from glutamate and acetyl-CoA as the acetyl donor, and of ornithine by transacetylation between N(2)-acetylornithine and glutamate.
  Evidence for the pathway: by sequence model
Step 2 of 4: Acetylglutamate kinase, gene argB (BMA3249), UniProt Q62F04, EC 2.7.2.8
  N-acetyl-L-glutamate + ATP = N-acetyl-L-glutamyl 5-phosphate + ADP [RHEA:14629]
  Location: Cytoplasm
  Function: Catalyzes the ATP-dependent phosphorylation of N-acetyl-L-glutamate.
  Evidence for the pathway: by sequence model
